Atrx: innate immunity interactions
Curated in InnateDB. Organism: Mus musculus.

- Atrx interacts with Irf8 (physical association; Atrx dna). chromatin immunoprecipitation array, macrophage, ascites, PMID 21731497
- Tet2 interacts with Atrx (physical association). coimmunoprecipitation, dendritic cell, bone marrow, PMID 26287468